Relations of Homo sapiens MS4A2 in Comparative Toxicogenomics Database, through Pathway Commons
This database curates links between chemicals and genes. Its gene-to-gene pairs are inferred by rule, often only because both genes are linked to the same chemical, so the cited papers may not show a direct effect.

MS4A2 is affected by CGP 52608 [PMID 28238834]; Calcimycin [PMID 21331654]; Fulvic acid [PMID 21331654]; S-(1,2-dichlorovinyl)-L-cysteine [PMID 35811015]; aflatoxin B1 [PMID 27153756]; benzo[a]pyrene [PMID 27901495]; clothianidin [PMID 29044138]; lipopolysaccharide [PMID 35811015]; methotrexate [PMID 24449571]; nickel atom [PMID 14575637]; ozone [PMID 35430440]; phorbol 13-acetate 12-myristate [PMID 21331654]; trichostatin A [PMID 14575637].
MS4A2 is in a complex with RORA.